ZAP70 (Homo sapiens): relations recorded in PhosphoSitePlus

ZAP70 controls phosphorylation of AGO2 [PMID 21071408, 26443379, 26858302, 31981897, 35259248]; DBNL [PMID 14557276, 20736484]; DUSP3 [PMID 12447358, 20068231, 24719451]; GAB2 [PMID 11334882, 11572860, 15170389, 18180459, 18644434, 21403953 and 5 more]; LAT [PMID 9489702, 10395678, 10562325, 10640739, 10811803, 11094261 and 27 more]; LCP2 [PMID 8702662, 8892604, 9047237, 11046020, 12817019, 15388330 and 21 more]; MAPK14 [PMID 15735648, 24863062]; MAPT [PMID 9832145, 16923168, 17562708, 19542604, 20110615, 36379402]; SHC1 [PMID 9121430, 9566877, 9685404, 9710204, 9741627, 9813159 and 10 more]; THEMIS [PMID 23460737].
ZAP70 has its phosphorylation controlled by ABL1 [PMID 10037717, 10202147, 10318843, 11046020, 11514606, 11970985 and 44 more]; LCK [PMID 7642520, 7781602, 7961936, 8756661, 9685404, 10037717 and 72 more]; MAPK14 [PMID 23749302, 29440413]; SRC [PMID 10037717, 10202147, 10318843, 11046020, 11514606, 11970985 and 44 more].
ZAP70 has its state changed by LCK [PMID 7642520, 7781602, 7961936, 8520027, 8756661, 9685404 and 74 more].